CPD-18680 (cpd37133) in ModelSEED biochemistry

formula C85H153O10R6, charge 0; SMILES *CCCCCCCCCCCCC[C@@H](*)C[C@@H](C)C[C@@H](C)C[C@@H](C)C(=O)O[C@H](CCCCCCCCCCCCC*c1ccc(O[C@@H]2O[C@@H](C)[C@H](O)[C@@H](O)[C@H]2O)cc1)C[C@@H](CCCC[C@H](C)[C@@H](C*)OC)OC(=O)[C@H](C)C[C@H](C)C[C@H](C)C[C@H](*)CCCCCCCCCCCCC*

Synonyms: an (alpha-L-rhamnopyranosyl) dimycocerosyl phenol-phthiocerol; demethylmycoside B

MetaCyc CPD-18680

Formed in:
- dTDP-rhamnose + CPD-18669 <=> H+ + dTDP + CPD-18680 (rxn47063)
Consumed in:
- S-Adenosyl-L-methionine + CPD-18680 <=> S-Adenosyl-homocysteine + H+ + CPD-18679 (rxn41536, EC 2.1.1.M13)